Organism: Clostridium bolteae ATCC BAA-613
Source: RegPrecise 3
Regulator type: RNA regulatory element
Size: 2 genes in 2 operons
Method: comparative genomics reconstruction; positions are relative to the first gene's start codon

Regulated operons:
- COG2509. Element: ACTATAACCGTTGTG... at -153 (score 46.5). Genes: COG2509 (CLOBOL_04589): NAD(FAD)-utilizing dehydrogenase.
- guaD. Element: AGAAGTATAAGTATT... at -253 (score 57.4). Genes: guaD (CLOBOL_03369): Guanine deaminase (EC 3.5.4.3).

Regulon: Purine regulon
Biological process: Purine metabolism
Effector: Adenine; Guanine
Regulator family: RF00167
Regulog: Purine - Clostridiaceae
